SBML model, repository sybila/biodivine-boolean-models: B bronchiseptica and T retortaeformis coinfection (part 1 of 2)

Publication: PMID 22253585

Co-infections alter the host immune response but how the systemic and local processes at the site of infection interact is still unclear. The majority of studies on co-infections concentrate on one of the infecting species, an immune function or group of cells and often focus on the initial phase of the infection. Here, we used a combination of experiments and mathematical modelling to investigate the network of immune responses against single and co-infections with the respiratory bacterium Bordetella bronchiseptica and the gastrointestinal helminth Trichostrongylus retortaeformis. Our goal was to identify representative mediators and functions that could capture the essence of the host immune response as a whole, and to assess how their relative contribution dynamically changed over time and between single and co-infected individuals. Network-based discrete dynamic models of single infections were built using current knowledge of bacterial and helminth immunology; the two single infection models were combined into a co-infection model that was then verified by our empirical findings. Simulations showed that a T helper cell mediated antibody and neutrophil response led to phagocytosis and clearance of B. bronchiseptica from the lungs. This was consistent in single and co-infection with no significant delay induced by the helminth. In contrast, T. retortaeformis intensity decreased faster when co-infected with the bacterium. Simulations suggested that the robust recruitment of neutrophils in the co-infection, added to the activation of IgG and eosinophil driven reduction of larvae, which also played an important role in single infection, contributed to this fast clearance. Perturbation analysis of the models, through the knockout of individual nodes (immune cells), identified the cells critical to parasite persistence and clearance both in single and co-infections. Our integrated approach captured the within-host immuno-dynamics of bacteria-helminth infection and identified key components that can be crucial for explaining individual variability between single and co-infections in natural populations.

Compartments: extracellular; cytosol

Species
- IS [extracellular]: symbol S_45; fixed. T. retortaeformis Larvae (mouse)
- Th2II_TRetortaeformis [cytosol]: symbol S_1; initial 0; levels 0-1. Th2 cells in systemic compartment in T Retortaeformis pathway in co-infection For more info: http://www.ncbi.nlm.nih.gov/mesh/68018418
- IL4I [cytosol]: symbol S_2; initial 0; levels 0-1. Interleukin 4 in the small intestines/lungs (mouse) UniProt AccessionID: P07750
- BC_TRetortaeformis [cytosol]: symbol S_3; initial 0; levels 0-1. B Cells in the T. retortaeformis pathway of co-infection (mouse): http://www.ncbi.nlm.nih.gov/mesh/68001402
- IgA_TRetortaeformis [cytosol]: symbol S_4; initial 0; levels 0-1. Antibody A for T. Retortaeformis pathway in co-infection (mouse): Composed of 2 IGH chains: http://www.ncbi.nlm.nih.gov/gene/3492 4 IGL chains:
- Bb [cytosol]: symbol S_5; initial 0; levels 0-1. respiratory bacterium Bordetella bronchiseptica
- EC_Bacterium [cytosol]: symbol S_6; initial 0; levels 0-1. Epithelial cells lungs/intestine (mouse) in the B. Bronchiseptica infection. For more info: http://www.ncbi.nlm.nih.gov/mesh/68004847
- EL2 [cytosol]: symbol S_7; initial 0; levels 0-1. recruited eosinophils (mouse) for more info: http://www.ncbi.nlm.nih.gov/mesh/68004804
- DCII_TRetortaeformis [cytosol]: symbol S_8; initial 0; levels 0-1. Dendritic cells in systemic compartment for T. retortaeformis pathway in co-infection (mouse): http://www.ncbi.nlm.nih.gov/mesh/68003713
- TrII [cytosol]: symbol S_9; initial 0; levels 0-1. T regulatory cells in systemic compartment (mouse) for more info: http://www.ncbi.nlm.nih.gov/mesh/68050378
- Th2II_Bacterium [cytosol]: symbol S_10; initial 0; levels 0-1. Th2 cells in systemic compartment for Bacterium pathway in co-infection (mouse): http://www.ncbi.nlm.nih.gov/mesh/68006377
- DCI_Bacterium [cytosol]: symbol S_11; initial 0; levels 0-1. Dendritic cells in lungs/small intestine for Bacterium pathway in co-infection (mouse): http://www.ncbi.nlm.nih.gov/mesh/68003713
- IFNgII [cytosol]: symbol S_12; initial 0; levels 0-1. Interferon gamma in systemic compartment (mouse) more info: http://www.ncbi.nlm.nih.gov/mesh/68007371
- IgG_Bacterium [cytosol]: symbol S_13; initial 0; levels 0-1. Antibody G in Bacterium pathway of Co-infection For more info: http://www.ncbi.nlm.nih.gov/mesh/68007074
- BC_Bacterium [cytosol]: symbol S_14; initial 0; levels 0-1. B Cells for Bacterium in co-infection (mouse): http://www.ncbi.nlm.nih.gov/mesh/68001402
- Th2I_TRetortaeformis [cytosol]: symbol S_15; initial 0; levels 0-1. Th2 cells in lungs/small intestine in T Retortaeformis pathway in co-infection For more information: http://www.ncbi.nlm.nih.gov/mesh/68018418
- AD [cytosol]: symbol S_16; initial 0; levels 0-1. T. retortaeformis- a gastrointestinal helmith (mouse)
- IL12II [cytosol]: symbol S_17; initial 0; levels 0-1. Interleukin 12 in systemic compartment (mouse)
- DP [cytosol]: symbol S_18; initial 0; levels 0-1. Referred to as DNE (dead neutrophils) in Thakar et. al paper
- TTSSII [cytosol]: symbol S_19; initial 0; levels 0-1. Type three secretion system in systemic compartment (mouse)
- IFNg_Bacterium [cytosol]: symbol S_20; initial 0; levels 0-1. Interferon gamma in lungs/small intestine for Bacterium pathway in the co-infection (mouse): http://www.ncbi.nlm.nih.gov/mesh/68007371
- NE_Bacterium [cytosol]: symbol S_21; initial 0; levels 0-1. Recruited neutrophils for Bacterium pathway in co-infection (mouse): http://www.ncbi.nlm.nih.gov/mesh/68009504
- PIC [cytosol]: symbol S_22; initial 0; levels 0-1. Pro-inflammatory cytokines (mouse) for more info: http://www.ncbi.nlm.nih.gov/mesh/68016207
- DCII_Bacterium [cytosol]: symbol S_23; initial 0; levels 0-1. Dendritic cells in systemic compartment for Bacterium pathway in co-infection (mouse): http://www.ncbi.nlm.nih.gov/mesh/68003713
- Oag [cytosol]: symbol S_24; initial 0; levels 0-1. O-antigen (mouse) for more info: http://www.ncbi.nlm.nih.gov/mesh/68019081
- IL5 [cytosol]: symbol S_25; initial 0; levels 0-1. Interleukin 5 (mouse) UniProt AccessionID: P04401
- TrI_Bacterium [cytosol]: symbol S_26; initial 0; levels 0-1. T regulatory cells in lungs/small intestine (mouse): http://www.ncbi.nlm.nih.gov/mesh/68050378
- T0 [cytosol]: symbol S_27; initial 0; levels 0-1. Naive T cells (mouse)
- AgAb_Bacterium [cytosol]: symbol S_28; initial 0; levels 0-1. Antigen Antibody complexes in Bacterium pathway of co-infection (mouse) for more information: http://www.ncbi.nlm.nih.gov/mesh/?term=antigen+antibody+complex
- MPI_Bacterium [cytosol]: symbol S_29; initial 0; levels 0-1. Macrophages in the lungs for Bacterium pathway in co-infection (mouse): http://www.ncbi.nlm.nih.gov/mesh/68008264
- Th1II_TRetortaeformis [cytosol]: symbol S_30; initial 0; levels 0-1. T helper cells subtype I in systemic compartment For more info: http://www.ncbi.nlm.nih.gov/mesh/68006377
- Th1I_TRetortaeformis [cytosol]: symbol S_31; initial 0; levels 0-1. T helper cells subtype I in lungs/small intestine for T Retortaeformis pathway in coinfection. For more info: http://www.ncbi.nlm.nih.gov/mesh/68006377
- DCI_TRetortaeformis [cytosol]: symbol S_32; initial 0; levels 0-1. Dendritic cells in lungs/small intestine for T. retortaeformis pathway in co-infection (mouse): http://www.ncbi.nlm.nih.gov/mesh/68003713
- IL13 [cytosol]: symbol S_33; initial 0; levels 0-1. Interleukin 13 (mouse) UniProt AccessionID: P20109
- Th2I_Bacterium [cytosol]: symbol S_34; initial 0; levels 0-1. Th2 cells in lungs/small intestine for Bacterium pathway in co-infection (mouse): http://www.ncbi.nlm.nih.gov/mesh/68006377
- IL10I [cytosol]: symbol S_35; initial 0; levels 0-1. Interleukin 10 in lungs/small intestine (mouse) UniProt AccessionID: P18893
- Th1II_Bacterium [cytosol]: symbol S_36; initial 0; levels 0-1. T helper cells subtype I in systemic compartment for Bacterium in co-infection (mouse): http://www.ncbi.nlm.nih.gov/mesh/68006377
- IL10I_Bacterium [cytosol]: symbol S_37; initial 0; levels 0-1. Interleukin 10 in lungs/small intestine for Bacterium pathway in co-infection (mouse): UniProt AccessionID: P18893
- IgG [cytosol]: symbol S_38; initial 0; levels 0-1. Antibody G (mouse)
- IL4II [cytosol]: symbol S_39; initial 0; levels 0-1. Interleukin 4 in systemic compartment (mouse) UniProt AccessionID: P07750
- Cb [cytosol]: symbol S_40; initial 0; levels 0-1. Complement node in Bacterium pathway of co-infection (mouse)
- Th1I_Bacterium [cytosol]: symbol S_41; initial 0; levels 0-1. T helper cells subtype I in lungs/small intestine for co-infection (mouse): http://www.ncbi.nlm.nih.gov/mesh/68006377
- EC_TRetortaeformis [cytosol]: symbol S_42; initial 0; levels 0-1. Epithelial cells lungs/intestine (mouse) in the T. retortaeformis infection. For more info: http://www.ncbi.nlm.nih.gov/mesh/68004847
- TEL [cytosol]: symbol S_43; initial 0; levels 0-1. total eosinophils (mouse) for more info: http://www.ncbi.nlm.nih.gov/mesh/68004804
- TNE [cytosol]: symbol S_44; initial 0; levels 0-1. Total neutrophils (mouse): http://www.ncbi.nlm.nih.gov/mesh/68009504
- EL [cytosol]: symbol S_46; initial 0; levels 0-1. resident eosinophils (mouse) for more info: http://www.ncbi.nlm.nih.gov/mesh/68004804
- NE_TRetortaeformis [cytosol]: symbol S_47; initial 0; levels 0-1. Recruited neutrophils for T. Retortaeformis pathway in co-infection (mouse): http://www.ncbi.nlm.nih.gov/mesh/68009504
- IgA_Bacterium [cytosol]: symbol S_48; initial 0; levels 0-1. Antibody A for B. bronchiseptica for co-infection (mouse)
- AP [cytosol]: symbol S_49; initial 0; levels 0-1. Activated phagocytes
- IFNgI [cytosol]: symbol S_50; initial 0; levels 0-1. Interferon gamma in lungs/small intestine (mouse)
- PH [cytosol]: symbol S_51; initial 0; levels 0-1. Represents pH Phagocytosis (mouse) in coninfection for more info: http://www.ncbi.nlm.nih.gov/mesh/68010587 PH protein in the Drosophila segmentation model (2013)
- IgE [cytosol]: symbol S_52; initial 0; levels 0-1. Antibody E (mouse)
- TTSSI [cytosol]: symbol S_53; initial 0; levels 0-1. Type three secretion system in the lungs (mouse)

Logical rules
- Th2II_TRetortaeformis [cytosol]: level 1 if S_8 = 1 and S_27 = 1 and not (S_17 = 1); otherwise 0
   inputs: T0 [cytosol] (activates), DCII_TRetortaeformis [cytosol] (activates), IL12II [cytosol] (inhibits)
   DCII_TRetortaeformis and T0 in conjunction positively regulate Th2II_TRetortaeformis [1] IL12II negatively regulates Th2II_TRetortaeformis [1]
- IL4I [cytosol]: level 1 if S_39 = 1; otherwise 0
   inputs: IL4II [cytosol] (activates)
   IL4II positively regulates IL4I [1].
- BC_TRetortaeformis [cytosol]: level 1 if S_27 = 1 or S_3 = 1; otherwise 0
   inputs: T0 [cytosol] (activates), BC_TRetortaeformis [cytosol] (activates)
   T0 positively regulates BC_TRetoraeformis [1]. BC_TRetortaeformis positively regulates BC_TRetoraeformis [1].
- IgA_TRetortaeformis [cytosol]: level 1 if S_45 = 1 and S_3 = 1; otherwise 0
   inputs: IS [extracellular] (activates), BC_TRetortaeformis [cytosol] (activates)
   BC_TRetortaeformis in conjunction with IS positively regulates IgA_TRetortaeformis [1].
- Bb [cytosol]: level 1 if S_5 = 1 and not (S_51 = 1); otherwise 0
   inputs: PH [cytosol] (inhibits), Bb [cytosol] (activates)
   Bb self regulates. PH negatively regulates Bb [1].
- EC_Bacterium [cytosol]: level 1 if S_5 = 1; otherwise 0
   inputs: Bb [cytosol] (activates)
   Bb activates EC_Bacterium [1].
- EL2 [cytosol]: level 1 if S_33 = 1 and S_25 = 1 or S_52 = 1 and S_25 = 1; otherwise 0
   inputs: IL13 [cytosol] (activates), IL5 [cytosol] (activates), IgE [cytosol] (activates)
   IL5 in conjunction with IgE activates El2 [1]. IL5 in conjunction with IL13 activates El2 [1].
- DCII_TRetortaeformis [cytosol]: level 1 if S_32 = 1; otherwise 0
   inputs: DCI_TRetortaeformis [cytosol] (activates)
   DCI_TRetortaeformis positively regulates DCII_TRetortaeformis [1].